An enzyme

[Reaction]
  S-adenosyl-L-methionine + tellurite = S-adenosyl-L-homocysteine + methanetelluronate

[Substrates]
  S-adenosyl-L-methionine; tellurite

[Products]
  S-adenosyl-L-homocysteine; methanetelluronate

The enzyme described above: tellurite methyltransferase
EC 2.1.1.265
Class: Transferases > Transferring one-carbon groups > Methyltransferases
Systematic name: S-adenosyl-L-methionine:tellurite methyltransferase
Also called: TehB

[Comment]
  The enzyme is involved in the detoxification of tellurite. It can also methylate selenite and selenium dioxide.

[Orthologs]
  tellurite methyltransferase (tehB, K16868): E. coli tehB

[History]
  EC 2.1.1.265 created 2012

[References]
  Liu M et al. Escherichia coli TehB requires S-adenosylmethionine as a cofactor to mediate tellurite resistance. J Bacteriol 182:6509-13 (2000) PMID:11053398
  Choudhury HG et al. Structure and mechanism of the chalcogen-detoxifying protein TehB from Escherichia coli. Biochem J 435:85-91 (2011) PMID:21244361
